allantoin degradation (BRENDA pathway; reactions matched in BKMS-react)

1. (S)-2-ureidoglycine + H2O = (S)-ureidoglycolate + NH3
   enzyme: (S)-ureidoglycine aminohydrolase (EC 3.5.3.26) [Escherichia coli K-12 allE; Arabidopsis thaliana UGLYAH]
   note: natural substrates
   ids: KEGG R05554; MetaCyc URUR-RXN; BRENDA BR50460
2. urate + O2 + H2O = 5-hydroxyisourate + H2O2
   enzyme: factor-independent urate hydroxylase (EC 1.7.3.3) [Mus musculus Uox; Arabidopsis thaliana At2g26230; Bacillus subtilis subsp. subtilis str. 168 pucL]
   note: natural substrates
   ids: KEGG R02106; SABIO-RK 197; BRENDA BR36977
3. (S)-ureidoglycolate + NAD+ = oxalureate + NADH + H+
   enzyme: ureidoglycolate dehydrogenase (EC 1.1.1.154); ureidoglycolate dehydrogenase (NAD+) (EC 1.1.1.350) [Escherichia coli K-12 allD]
   note: NADP+ (see R02936); natural substrates
   ids: KEGG R02935; MetaCyc R165-RXN_WOP,RXN0-7024; BRENDA BR29219_WOP,BS450970
4. (S)-ureidoglycolate + H2O = glyoxylate + 2 NH3 + CO2
   enzyme: ureidoglycolate amidohydrolase (EC 3.5.1.116) [Arabidopsis thaliana UAH]
   note: natural substrates
   ids: KEGG R00469; MetaCyc UREIDOGLYCOLATE-HYDROLASE-RXN; SABIO-RK 230; BRENDA BR29521,BS190021
5. (S)-ureidoglycolate = glyoxylate + urea
   enzyme: ureidoglycolate lyase (EC 4.3.2.3) [Saccharomyces cerevisiae S288C DAL3; Escherichia coli K-12 allA]; methylenediurea deaminase (EC 3.5.3.21); allantoicase (EC 3.5.3.4) [Saccharomyces cerevisiae S288C DAL2]
   note: natural substrates
   ids: KEGG R00776; MetaCyc UREIDOGLYCOLATE-LYASE-RXN; SABIO-RK 12069,286; BRENDA BR3433,BS17938
6. 5-hydroxyisourate + H2O = 5-hydroxy-2-oxo-4-ureido-2,5-dihydro-1H-imidazole-5-carboxylate
   enzyme: hydroxyisourate hydrolase (EC 3.5.2.17) [Mus musculus Urah; Escherichia coli K-12 hiuH; Arabidopsis thaliana TTL; Bacillus subtilis subsp. subtilis str. 168 pucM]
   note: natural substrates
   ids: KEGG R06601; SABIO-RK 6176; BRENDA BR48000
7. 5-hydroxy-2-oxo-4-ureido-2,5-dihydro-1H-imidazole-5-carboxylate = (S)-allantoin + CO2
   enzyme: 2-oxo-4-hydroxy-4-carboxy-5-ureidoimidazoline decarboxylase (EC 4.1.1.97) [Homo sapiens URAD; Mus musculus Urad; Arabidopsis thaliana TTL; Bacillus subtilis subsp. subtilis str. 168 pucL]
   note: natural substrates
   ids: KEGG R06604; BRENDA BR50998
8. (S)-allantoin + H2O = allantoate
   enzyme: allantoinase (EC 3.5.2.5) [Saccharomyces cerevisiae S288C DAL1; Escherichia coli K-12 allB; Arabidopsis thaliana ALN; Bacillus subtilis subsp. subtilis str. 168 allB]
   note: natural substrates
   ids: KEGG R02425; MetaCyc ALLANTOINASE-RXN; SABIO-RK 2360; BRENDA BR26107
9. allantoate + H2O = (S)-ureidoglycolate + urea
   enzyme: allantoicase (EC 3.5.3.4) [Saccharomyces cerevisiae S288C DAL2]
   note: natural substrates
   ids: KEGG R02422; MetaCyc ALLANTOICASE-RXN; SABIO-RK 219; BRENDA BR19262,BS381376
10. allantoate + H2O = (S)-ureidoglycine + NH3 + CO2
   enzyme: allantoate deiminase (EC 3.5.3.9) [Escherichia coli K-12 allC; Arabidopsis thaliana AAH; Bacillus subtilis subsp. subtilis str. 168 pucF]
   note: natural substrates
   ids: KEGG R02423; MetaCyc ALLANTOATE-DEIMINASE-RXN; BRENDA BR26110
Gene names in square brackets are Swiss-Prot proteins with that EC number.